Organism: Mus musculus
Source: miRTarBase
Content: experimentally tested microRNA to target interactions; genes are those of the organism named

Weak evidence from HITS-CLIP聽, PMID 24038734 (1):
Phka1

microRNA: hsa-let-7a-3p
